MNXR192967: reaction in the MetaNetX namespace

Reaction: N-demethyllincomycin mercapturate (MNXM1132248) + H2O (WATER) = N-demethyllincomycin-S-cysteine conjugate (MNXM1132251) + acetate (MNXM26)
Mass and charge balanced.
Compounds:
- N-demethyllincomycin mercapturate (MNXM1132248; metacycM:CPD-22833), C21H37N3O9S, charge 0, SMILES CCC[C@H]1C[NH2+][C@H](C(=O)N[C@@H]([C@H]2O[C@H](SC[C@H](NC(C)=O)C(=O)[O-])[C@H](O)[C@@H](O)[C@H]2O)[C@@H](C)O)C1
- H2O (WATER; mnx:WATER), H2O, charge 0, SMILES [H]O[H]
- N-demethyllincomycin-S-cysteine conjugate (MNXM1132251; metacycM:CPD-22837), C19H36N3O8S, charge 1, SMILES CCC[C@H]1C[NH2+][C@H](C(=O)N[C@@H]([C@H]2O[C@H](SC[C@H]([NH3+])C(=O)[O-])[C@H](O)[C@@H](O)[C@H]2O)[C@@H](C)O)C1
- acetate (MNXM26; chebi:30089), C2H3O2, charge -1, SMILES CC(=O)[O-]

The same reaction in each source database:
- MetaCyc RXN-21217: N-demethyllincomycin mercapturate + H2O => N-demethyllincomycin-S-cysteine conjugate + acetate
